neuromast hair cell development enabled by smpx Drer
GO-CAM causal activity model. Organism: Danio rerio.
Gene products: smpx

Activities:
1. activity of smpx [mutant phenotype: PMID 38570547]
   is causally upstream of or within neuromast hair cell development [mutant phenotype: PMID 38570547]

2. activity of smpx [mutant phenotype: PMID 38570547]
   is causally upstream of or within posterior lateral line development [mutant phenotype: PMID 38570547]